L-proline:NAD+ 2-oxidoreductase
KEGG reaction R01246

Equation
L-Proline + NAD+ <=> 1-Pyrroline-2-carboxylate + NADH + H+

Compounds
* NAD+ (C00003, C21H28N7O14P2)
* NADH (C00004, C21H29N7O14P2)
* H+ (C00080, H)
* L-Proline (C00148, C5H9NO2)
* 1-Pyrroline-2-carboxylate (C03564, C5H7NO2)

Substrate-product pairs
* NAD+ / NADH (RC00001)
* L-Proline / 1-Pyrroline-2-carboxylate (RC00135)

Pathways
* Arginine and proline metabolism (map00330)
* Metabolic pathways (map01100)

Enzymes
* 1-piperideine-2-carboxylate/1-pyrroline-2-carboxylate reductase [NAD(P)H] (EC 1.5.1.1)
* 1-pyrroline-2-carboxylate reductase [NAD(P)H] (EC 1.5.1.49)

Orthologs
* 1-pyrroline-2-carboxylate reductase [NAD(P)H] (lhpI, K19742)
* 1-piperideine-2-carboxylate/1-pyrroline-2-carboxylate reductase [NAD(P)H] (lhpI, K19743): Arabidopsis AT5G52810

Comment
* NADP+ (see R01249)

Cross-references
* RHEA: 20324
